# two-component system, OmpR family, manganese sensing response regulator
KEGG ortholog K11521
Symbol: manR

Pathways
* Two-component system (map02020)

Genes in model organisms
* Synechocystis sp. PCC 6803: slr1837
